Chloroquine - effect of drug on gene transcription

Organism: Plasmodium falciparum 3D7
Source: Malaria Parasite Metabolic Pathways (MPMP)

Category: Drug > Mode of action

Proteins in the map:
- PF3D7_0812600
- PF3D7_0302000
- PF3D7_0211000: ncRNA
- PF3D7_0831800: histidine-rich protein II
- PF3D7_1455400: hemolysin III
- PF3D7_1120900: heat shock factor-binding protein 1
- PF3D7_0213700: conserved protein, unknown function
- PF3D7_1102600: gametocyte exported protein 14 Plasmodium exported protein, unknown function
- PF3D7_1472900: dihydroorotase, putative
- PF3D7_1100600
- PF3D7_1034200: ribosomal protein l27, putative
- PF3D7_1135000: PQ-loop repeat-containing protein
- PF3D7_1126300: DnaJ protein, putative
- PF3D7_1418300: calmodulin, putative
- PF3D7_1463800: ribosomal protein S6, mitochondrial, putative
- PF3D7_1477300: Plasmodium exported protein (PHIST), unknown function
- PF3D7_0515900: NLI interacting factor-like phosphatase, putative
- PF3D7_0920500: ADP-ribosylation factor, putative
- PF3D7_1477400: Plasmodium exported protein (PHIST), unknown function
- PF3D7_0629000: Glucosamine-6P N-acetyltransferase
- PF3D7_1219900: ribulose-phosphate 3-epimerase, putative
- PF3D7_1148900
- PF3D7_1478000: gametocyte exported protein 17 Plasmodium exported protein (PHISTa), unknown function
- PF3D7_1469400: nucleoside transporter 3, putative, NT3
- PF3D7_0209200: exosome complex component MTR3, putative
- PF3D7_0513400: GTP-binding protein yiha1, yiha1
- PF3D7_0209300
- PF3D7_0609100
- PF3D7_1136500: casein kinase 1
- PF3D7_1022900: COX13 CDGSH iron-sulfur domain-containing protein, putative
- PF3D7_1360200: ER membrane protein complex subunit 3, putative EMC3
- PF3D7_1203800: ncRNA
- PF3D7_1230400: ATP-dependent protease subunit ClpQ
- PF3D7_1129500: A/G-specific adenine glycosylase, putative
- PF3D7_1438700: DNA primase small subunit
- PF3D7_1119500: AP-4 complex subunit mu, putative
- PF3D7_1348100
- PF3D7_0204400: dynein light chain, putative
- PF3D7_0102400
- PF3D7_0916500: ubiquitin fusion degradation protein 1
- PF3D7_0903100: protein RER1, putative
- PF3D7_0529500: cell cycle regulator protein, putative
- PF3D7_1218400: triose or hexose phosphate/phosphate translocator, putative
- PF3D7_1134100: protein disulfide isomerase, putative
- PF3D7_1253800: Plasmodium exported protein (PHISTa), unknown function
- PF3D7_0923000: DNA-directed RNA polymerase II subunit RPB3
- PF3D7_0407200
- PF3D7_0413300: rifin
- PF3D7_0223500: erythrocyte membrane protein 1, PfEMP1
- PF3D7_0601400
- PF3D7_1235000: PIH1 domain-containing protein, putative
- PF3D7_0616500
- PF3D7_0832800
- PF3D7_1335900: sporozoite surface protein 2 thrombospondin-related anonymous protein
- PF3D7_1455600: ferlin, putative
- PF3D7_1372900
- PF3D7_0823400: alpha/beta hydrolase, putative
- PF3D7_1035900: merozoites-associated armadillo repeats protein
- PF3D7_1033800: plasmepsin VII
- PF3D7_1039400
- PF3D7_0832600: stevor PIR protein
- PF3D7_1418100: liver specific protein 1, putative
- PF3D7_0315200
- PF3D7_0632600
- PF3D7_1254900: Plasmodium exported protein, unknown function, fragment
- PF3D7_0631900: stevor PIR protein
- PF3D7_0400900: rifin
- PF3D7_0819400: perforin-like protein 4
- PF3D7_0221900
- PF3D7_0300100: erythrocyte membrane protein 1, PfEMP1
- PF3D7_1219500
- PF3D7_1149900: stevor PIR protein
- PF3D7_0712400
- PF3D7_0900800
- PF3D7_1357300: dynein light chain, putative
- PF3D7_0607100: MYND finger protein, putative
- PF3D7_1412000
- PF3D7_0714800
- PF3D7_0402700
- PF3D7_1464800: ef-hand calcium-binding domain-containing protein, putative
- PF3D7_0200700
- PF3D7_1039100
- PF3D7_1041300: erythrocyte membrane protein 1, PfEMP1
- PF3D7_0729900
- PF3D7_0318800: triosephosphate isomerase, putative
- PF3D7_0631200
- PF3D7_0104700: apicomplexan amino acid transporter apiat9, putative
- PF3D7_1240300: erythrocyte membrane protein 1, PfEMP1
- PF3D7_0209400
- PF3D7_0323900
- PF3D7_0408700: perforin-like protein 1
- PF3D7_0207300: serine repeat antigen 8
- PF3D7_1253900
- PF3D7_1367800: secreted ookinete protein, putative
- PF3D7_0405300
- PF3D7_0300900
- PF3D7_0600400
- PF3D7_0712500
- PF3D7_0200900
- PF3D7_0412900
- PF3D7_1479200: Plasmodium exported protein (PHISTa), unknown function
- PF3D7_0531500
- PF3D7_1475400: cysteine repeat modular protein 4
- PF3D7_1026400
- PF3D7_1355400
- PF3D7_0732400: PIR protein rifin
- PF3D7_0115700: erythrocyte membrane protein 1, PfEMP1
- PF3D7_1442600: sporozoite-specific transmembrane protein S6 TRAP-like protein
- PF3D7_1008600: zinc finger (ccch type) protein, putative
- PF3D7_1100700
- PF3D7_0700800: Pfmc-2TM Maurer's cleft two transmembrane protein
- PF3D7_1370100
- PF3D7_1460000: biotin-protein ligase 2
- PF3D7_0318700: conserved plasmodium protein, unknown function
- PF3D7_0425300
- PF3D7_0403000
- PF3D7_1301100
- PF3D7_1101900
- PF3D7_1254300: PIR protein stevor
- PF3D7_0631800: rifin
- PF3D7_1150000: PIR protein rifin
